protein disulfide-isomerase
KEGG ortholog K22521
Symbol: SCO2
EC: 5.3.4.1

## Functional classification
- KEGG Orthology (KO) > Brite Hierarchies > Protein families: genetic information processing > Chaperones and folding catalysts
- Enzymes > 5. Isomerases > 5.3  Intramolecular oxidoreductases > 5.3.4  Transposing S-S bonds > 5.3.4.1  protein disulfide-isomerase
- Chaperones and folding catalysts > Protein folding catalysts > Protein disulfide isomerase

## Genes in model organisms
- Arabidopsis thaliana (thale cress): SCO2
- Oryza sativa japonica (Japanese rice): 4347271

## Cross-references
- GO: 0003756

## References
- Shimada H et al. Arabidopsis cotyledon-specific chloroplast biogenesis factor CYO1 is a protein disulfide isomerase. Plant Cell 19:3157-69 (2007) PMID:17921316
